3-chloro-4-hydroxyphenylacetate reductive dehalogenase
KEGG ortholog K21566
Symbol: cprA
EC: 3.8.1.-

## Functional classification
- KEGG Orthology (KO) > Not Included in Pathway or Brite > Unclassified: metabolism > Enzymes with EC numbers

## References
- Christiansen N et al. Purification and characterization of the 3-chloro-4-hydroxy-phenylacetate reductive dehalogenase of Desulfitobacterium hafniense. FEBS Lett 436:159-62 (1998) PMID:9781670
- Smidt H et al. Transcriptional regulation of the cpr gene cluster in ortho-chlorophenol-respiring Desulfitobacterium dehalogenans. J Bacteriol 182:5683-91 (2000) PMID:11004165
